Pathway figure: Proposed biosynthetic pathway for MK in M
Paper: RNA-Seq Insight into the Impact and Mechanisms of Methyl Donor and Glycine Betaine Osmoprotectant on Polyketide Secondary Metabolism in Monascus purpureus M1. Zheng Liu, et al. J Fungi (Basel). 2025 Apr;11(4). PMC12028682, F9

Caption: Proposed biosynthetic pathway for MK in M. purpureus M1 [52,53,54,55,56]. Red represents upregulation, blue represents downregulation, and purple represents upregulation and downregulation in different GB treatment days
